Methamphetamine (part 4 of 4)
Rattus norvegicus, Comparative Toxicogenomics Database, MeSH D008694

- Methamphetamine results in increased autophagy, in Hippocampus, Neurons, Cells, Cultured (PMID 34374793)
- BDNF protein affects the reaction [gastrodin inhibits the reaction [Methamphetamine results in decreased axon extension]], in Cerebral Cortex, Neurons, Cells, Cultured (PMID 32162539)
- gastrodin inhibits the reaction [Methamphetamine results in decreased axon extension], in Cerebral Cortex, Neurons, Cells, Cultured (PMID 32162539)
- Methamphetamine results in decreased axon extension, in Cerebral Cortex, Neurons, Cells, Cultured (PMID 32162539)
- Methamphetamine results in increased calcium ion import, in Embryo, Mammalian, Neurons, Cells, Cultured (PMID 26923100)
- Methamphetamine inhibits the reaction [Nicotine affects calcium ion transport], in Superior Cervical Ganglion, Neurons (PMID 27260673)
- Methamphetamine results in decreased cell population proliferation, in PC12 Cells (PMID 25090657)
- Methamphetamine results in decreased cell population proliferation, in Myoblasts, Cardiac, Cell Line (PMID 36914120)
- Methamphetamine results in decreased cell proliferation in forebrain, in Hippocampus (PMID 27373168)
- candesartan cilexetil inhibits the reaction [Methamphetamine results in decreased cellular metabolic process], in PC12 Cells (PMID 33421459)
- gastrodin inhibits the reaction [Methamphetamine results in decreased cellular metabolic process], in Cerebral Cortex, Neurons, Cells, Cultured (PMID 32162539)
- Methamphetamine results in decreased cellular metabolic process, in PC12 Cells (PMID 33421459)
- Methamphetamine results in decreased cellular metabolic process, in Myoblasts, Cardiac, Cell Line (PMID 36914120)
- Methamphetamine results in decreased cellular metabolic process, in Cerebral Cortex, Neurons, Cells, Cultured (PMID 32162539)
- Methamphetamine results in increased cellular senescence, in Myoblasts, Cardiac, Cell Line (PMID 36914120)
- candesartan cilexetil inhibits the reaction [Methamphetamine results in decreased cognition] (PMID 33421459)
- Methamphetamine results in decreased cognition (PMID 33421459)
- Methamphetamine results in increased collagen fibril organization, in Heart Ventricles (PMID 35863504)
- linalool inhibits the reaction [Methamphetamine results in decreased defecation] (PMID 37729970)
- Methamphetamine results in decreased defecation (PMID 37729970)
- Haloperidol promotes the reaction [Methamphetamine results in increased dopamine secretion], in Corpus Striatum (PMID 20163290)
- Methamphetamine results in increased dopamine secretion, in Corpus Striatum (PMID 20163290)
- SCH 23390 promotes the reaction [Methamphetamine results in increased dopamine secretion], in Corpus Striatum (PMID 20163290)
- linalool inhibits the reaction [Methamphetamine affects drinking behavior] (PMID 37729970)
- Methamphetamine affects drinking behavior (PMID 37729970)
- linalool inhibits the reaction [Methamphetamine affects feeding behavior] (PMID 37729970)
- Methamphetamine affects feeding behavior (PMID 37729970)
- linalool inhibits the reaction [Methamphetamine results in decreased glutathione peroxidase activity], in Hypothalamus (PMID 37729970)
- Metformin inhibits the reaction [Methamphetamine results in decreased glutathione peroxidase activity], in Hippocampus (PMID 30742852)
- Methamphetamine results in decreased glutathione peroxidase activity, in Hippocampus (PMID 30742852)
- Methamphetamine results in decreased glutathione peroxidase activity, in Hypothalamus (PMID 37729970)
- candesartan cilexetil inhibits the reaction [[Methamphetamine affects lipid catabolic process] which results in increased abundance of Malondialdehyde], in Brain (PMID 33421459)
- Metformin inhibits the reaction [[Methamphetamine affects lipid catabolic process] which results in increased abundance of Malondialdehyde], in Hippocampus (PMID 30742852)
- Methamphetamine affects lipid catabolic process, in Hippocampus (PMID 30742852)
- Methamphetamine affects lipid catabolic process, in Brain (PMID 33421459)
- [Methamphetamine affects lipid catabolic process] which results in increased abundance of Malondialdehyde, in Hippocampus (PMID 30742852)
- [Methamphetamine affects lipid catabolic process] which results in increased abundance of Malondialdehyde, in Brain (PMID 33421459)
- CCK protein modified form inhibits the reaction [Methamphetamine results in increased lipid oxidation], in PC12 Cells (PMID 27565679)
- CCK protein modified form inhibits the reaction [[Methamphetamine results in increased lipid oxidation] which results in increased abundance of Malondialdehyde], in PC12 Cells (PMID 27565679)
- Lactulose inhibits the reaction [Methamphetamine results in increased lipid oxidation], in Corpus Striatum (PMID 30450033)
- Lactulose inhibits the reaction [[Methamphetamine results in increased lipid oxidation] which results in increased abundance of Malondialdehyde], in Corpus Striatum (PMID 30450033)
- linalool inhibits the reaction [[Methamphetamine results in increased lipid oxidation] which results in increased abundance of Malondialdehyde], in Hypothalamus (PMID 37729970)
- Methamphetamine results in increased lipid oxidation, in PC12 Cells (PMID 27565679)
- Methamphetamine results in increased lipid oxidation, in Corpus Striatum (PMID 30450033)
- Methamphetamine results in increased lipid oxidation, in Hypothalamus (PMID 37729970)
- [Methamphetamine results in increased lipid oxidation] which results in increased abundance of Malondialdehyde, in PC12 Cells (PMID 27565679)
- [Methamphetamine results in increased lipid oxidation] which results in increased abundance of Malondialdehyde, in Corpus Striatum (PMID 30450033)
- [Methamphetamine results in increased lipid oxidation] which results in increased abundance of Malondialdehyde, in Hypothalamus (PMID 37729970)
- candesartan cilexetil inhibits the reaction [Methamphetamine results in increased locomotion involved in locomotory behavior] (PMID 33421459)
- Metformin inhibits the reaction [Methamphetamine results in decreased locomotion involved in locomotory behavior] (PMID 30742852)
- Methamphetamine results in decreased locomotion involved in locomotory behavior (PMID 30742852)
- Methamphetamine results in increased locomotion involved in locomotory behavior (PMID 33421459)
- Methamphetamine results in decreased long-term memory, in Hippocampus (PMID 35301009)
- Thyroxine inhibits the reaction [Methamphetamine results in decreased long-term memory], in Hippocampus (PMID 35301009)
- Triiodothyronine inhibits the reaction [Methamphetamine results in decreased long-term memory], in Hippocampus (PMID 35301009)
- Methamphetamine results in increased lysosomal lumen acidification, in Hippocampus, Neurons, Cells, Cultured, Lysosomes (PMID 34374793)
- Methamphetamine results in increased lysosome organization, in Hippocampus, Neurons, Cells, Cultured, Lysosomes (PMID 34374793)
- Melatonin inhibits the reaction [Methamphetamine results in decreased maintenance of blood-brain barrier], in Brain, Microvessels, Endothelial Cells, Cells, Cultured (PMID 28223141)
- Methamphetamine results in decreased maintenance of blood-brain barrier, in Brain, Microvessels, Endothelial Cells, Cells, Cultured (PMID 28223141)
- Verapamil promotes the reaction [Methamphetamine results in decreased maintenance of blood-brain barrier], in Brain, Microvessels, Endothelial Cells, Cells, Cultured (PMID 28223141)
- linalool inhibits the reaction [Methamphetamine results in decreased micturition] (PMID 37729970)
- Methamphetamine results in decreased micturition (PMID 37729970)
- Methamphetamine inhibits the reaction [Nicotine affects monoatomic ion transmembrane transport], in Superior Cervical Ganglion, Neurons (PMID 27260673)
- candesartan cilexetil inhibits the reaction [[Methamphetamine affects NADP biosynthetic process] which results in increased abundance of NADP], in Brain (PMID 33421459)
- Methamphetamine affects NADP biosynthetic process, in Brain (PMID 33421459)
- [Methamphetamine affects NADP biosynthetic process] which results in increased abundance of NADP, in Brain (PMID 33421459)
- Methamphetamine affects ncRNA transcription, in Prefrontal Cortex, Neurons, Cells, Cultured (PMID 28619521)
- Methamphetamine results in increased necroptotic process, in Embryo, Mammalian, Neurons, Cells, Cultured (PMID 27288563)
- linalool inhibits the reaction [Methamphetamine results in increased neuron death], in Hypothalamus (PMID 37729970)
- Methamphetamine results in increased neuron death, in Hypothalamus (PMID 37729970)
- linalool inhibits the reaction [[Methamphetamine affects neurotransmitter metabolic process] which results in increased abundance of Dopamine], in Hypothalamus (PMID 37729970)
- linalool inhibits the reaction [[Methamphetamine affects neurotransmitter metabolic process] which results in increased abundance of gamma-Aminobutyric Acid], in Hypothalamus (PMID 37729970)
- linalool inhibits the reaction [[Methamphetamine affects neurotransmitter metabolic process] which results in increased abundance of Norepinephrine], in Hypothalamus (PMID 37729970)
- linalool inhibits the reaction [[Methamphetamine affects neurotransmitter metabolic process] which results in increased abundance of Serotonin], in Hypothalamus (PMID 37729970)
- Methamphetamine affects neurotransmitter metabolic process, in Hypothalamus (PMID 37729970)
- [Methamphetamine affects neurotransmitter metabolic process] which results in increased abundance of Dopamine, in Hypothalamus (PMID 37729970)
- [Methamphetamine affects neurotransmitter metabolic process] which results in increased abundance of gamma-Aminobutyric Acid, in Hypothalamus (PMID 37729970)
- [Methamphetamine affects neurotransmitter metabolic process] which results in increased abundance of Norepinephrine, in Hypothalamus (PMID 37729970)
- [Methamphetamine affects neurotransmitter metabolic process] which results in increased abundance of Serotonin, in Hypothalamus (PMID 37729970)
- Methamphetamine results in increased nitric oxide biosynthetic process, in PC12 Cells (PMID 25090657)
- candesartan cilexetil inhibits the reaction [[Methamphetamine affects nitric oxide metabolic process] which results in increased abundance of Nitric Oxide], in Brain (PMID 33421459)
- Methamphetamine affects nitric oxide metabolic process, in Brain (PMID 33421459)
- [Methamphetamine affects nitric oxide metabolic process] which results in increased abundance of Nitric Oxide, in Brain (PMID 33421459)
- Methamphetamine results in increased nitric-oxide synthase activity, in PC12 Cells (PMID 25090657)
- 4-Aminopyridine inhibits the reaction [Methamphetamine results in increased positive regulation of apoptotic process], in Microglia (PMID 24533129)
- benzyloxycarbonyl-valyl-alanyl-aspartyl-fluoromethane inhibits the reaction [Methamphetamine results in increased positive regulation of apoptotic process], in Liver, Fibroblasts, Cell Line (PMID 28341135)
- DDIT4 protein promotes the reaction [Methamphetamine results in increased positive regulation of apoptotic process], in Myocytes, Cardiac, Cells, Cultured (PMID 26825372)
- margatoxin inhibits the reaction [Methamphetamine results in increased positive regulation of apoptotic process], in Microglia (PMID 24533129)
- Melatonin inhibits the reaction [Methamphetamine results in increased positive regulation of apoptotic process], in Brain, Microvessels, Endothelial Cells, Cells, Cultured (PMID 28223141)
- Methamphetamine results in increased positive regulation of apoptotic process, in Microglia (PMID 24533129)
- Methamphetamine results in increased positive regulation of apoptotic process, in Myocytes, Cardiac (PMID 26825372)
- Methamphetamine results in increased positive regulation of apoptotic process, in Brain, Microvessels, Endothelial Cells, Cells, Cultured (PMID 28223141)
- Methamphetamine results in increased positive regulation of apoptotic process, in Liver, Fibroblasts, Cell Line (PMID 28341135)
- Methamphetamine results in increased positive regulation of apoptotic process, in Prefrontal Cortex, Neurons, Cells, Cultured (PMID 28619521)
- Verapamil promotes the reaction [Methamphetamine results in increased positive regulation of apoptotic process], in Brain, Microvessels, Endothelial Cells, Cells, Cultured (PMID 28223141)
- Melatonin inhibits the reaction [Methamphetamine results in increased positive regulation of ATF6-mediated unfolded protein response], in Neuroglia, Cell Line, Tumor (PMID 28070110)
- Methamphetamine results in increased positive regulation of ATF6-mediated unfolded protein response, in Neuroglia, Cell Line, Tumor (PMID 28070110)
- Chloroquine promotes the reaction [Methamphetamine results in increased positive regulation of autophagosome assembly], in Myocytes, Cardiac, Cells, Cultured (PMID 26825372)
- DDIT4 protein promotes the reaction [Methamphetamine results in increased positive regulation of autophagosome assembly], in Myocytes, Cardiac, Cells, Cultured (PMID 26825372)
- Methamphetamine promotes the reaction [Chloroquine results in increased positive regulation of autophagosome assembly], in Myocytes, Cardiac, Cells, Cultured (PMID 26825372)
- Methamphetamine results in increased positive regulation of autophagosome assembly, in Myocytes, Cardiac, Cells, Cultured (PMID 26825372)
- Melatonin inhibits the reaction [Methamphetamine results in increased positive regulation of cell death], in Neuroglia, Cell Line, Tumor (PMID 28070110)
- Methamphetamine results in increased positive regulation of cell death, in Hippocampus (PMID 27373168)
- Methamphetamine results in increased positive regulation of cell death, in Neuroglia, Cell Line, Tumor (PMID 28070110)
- Melatonin inhibits the reaction [Methamphetamine results in increased positive regulation of cysteine-type endopeptidase activity involved in execution phase of apoptosis], in Brain, Microvessels, Endothelial Cells, Cells, Cultured (PMID 28223141)
- Methamphetamine results in increased positive regulation of cysteine-type endopeptidase activity involved in execution phase of apoptosis, in Brain, Microvessels, Endothelial Cells, Cells, Cultured (PMID 28223141)
- Verapamil promotes the reaction [Methamphetamine results in increased positive regulation of cysteine-type endopeptidase activity involved in execution phase of apoptosis], in Brain, Microvessels, Endothelial Cells, Cells, Cultured (PMID 28223141)
- Methamphetamine results in increased positive regulation of hippocampal neuron apoptotic process, in Hippocampus, Neurons, Cells, Cultured (PMID 29297590)
- Melatonin inhibits the reaction [Methamphetamine results in increased positive regulation of IRE1-mediated unfolded protein response], in Neuroglia, Cell Line, Tumor (PMID 28070110)
- Methamphetamine results in increased positive regulation of IRE1-mediated unfolded protein response, in Neuroglia, Cell Line, Tumor (PMID 28070110)
- Methamphetamine results in decreased positive regulation of multicellular organism growth (PMID 27373168)
- Methamphetamine results in increased positive regulation of neuron apoptotic process, in Dopaminergic Neurons, PC12 Cells (PMID 25631491)
- Methamphetamine results in increased positive regulation of neuron apoptotic process, in Mesencephalon (PMID 25631491)
- wedelolactone inhibits the reaction [Methamphetamine results in increased positive regulation of neuron apoptotic process], in Dopaminergic Neurons, PC12 Cells (PMID 25631491)
- CCKBR protein promotes the reaction [CCK protein modified form inhibits the reaction [Methamphetamine results in increased positive regulation of neuron death]], in PC12 Cells (PMID 27565679)
- CCK protein modified form inhibits the reaction [Methamphetamine results in increased positive regulation of neuron death], in PC12 Cells (PMID 27565679)
- Methamphetamine results in increased positive regulation of neuron death, in PC12 Cells (PMID 27565679)
- Methamphetamine results in increased positive regulation of peptidyl-cysteine S-nitrosylation, in PC12 Cells (PMID 25090657)
- Melatonin inhibits the reaction [Methamphetamine results in increased positive regulation of PERK-mediated unfolded protein response], in Neuroglia, Cell Line, Tumor (PMID 28070110)
- Methamphetamine results in increased positive regulation of PERK-mediated unfolded protein response, in Neuroglia, Cell Line, Tumor (PMID 28070110)
- margatoxin inhibits the reaction [Methamphetamine results in increased positive regulation of potassium ion transmembrane transporter activity], in Microglia (PMID 24533129)
- Methamphetamine results in increased positive regulation of potassium ion transmembrane transporter activity, in Microglia (PMID 24533129)
- Lactulose inhibits the reaction [Methamphetamine results in increased positive regulation of reactive oxygen species biosynthetic process], in Corpus Striatum (PMID 30450033)
- Melatonin inhibits the reaction [Methamphetamine results in increased positive regulation of reactive oxygen species biosynthetic process], in Brain, Microvessels, Endothelial Cells, Cells, Cultured (PMID 28223141)
- Melatonin inhibits the reaction [[Methamphetamine results in increased positive regulation of reactive oxygen species biosynthetic process] which results in increased abundance of Reactive Nitrogen Species], in Brain, Microvessels, Endothelial Cells, Cells, Cultured (PMID 28223141)
- Methamphetamine results in increased positive regulation of reactive oxygen species biosynthetic process, in Brain, Microvessels, Endothelial Cells, Cells, Cultured (PMID 28223141)
- Methamphetamine results in increased positive regulation of reactive oxygen species biosynthetic process, in Corpus Striatum (PMID 30450033)
- [Methamphetamine results in increased positive regulation of reactive oxygen species biosynthetic process] which results in increased abundance of Reactive Nitrogen Species, in Brain, Microvessels, Endothelial Cells, Cells, Cultured (PMID 28223141)
- Verapamil promotes the reaction [Methamphetamine results in increased positive regulation of reactive oxygen species biosynthetic process], in Brain, Microvessels, Endothelial Cells, Cells, Cultured (PMID 28223141)
- Verapamil promotes the reaction [[Methamphetamine results in increased positive regulation of reactive oxygen species biosynthetic process] which results in increased abundance of Reactive Nitrogen Species], in Brain, Microvessels, Endothelial Cells, Cells, Cultured (PMID 28223141)
- Methamphetamine results in increased positive regulation of response to drug, in Prefrontal Cortex (PMID 30793820)
- Methamphetamine results in increased positive regulation of response to drug, in Hippocampus (PMID 30793820)
- [Methamphetamine results in increased positive regulation of response to drug] which results in increased expression of IL10 mRNA, in Prefrontal Cortex (PMID 30793820)
- [Methamphetamine results in increased positive regulation of response to drug] which results in increased expression of IL10 mRNA, in Hippocampus (PMID 30793820)
- [Methamphetamine results in increased positive regulation of response to drug] which results in increased expression of IL1B mRNA, in Prefrontal Cortex (PMID 30793820)
- [Methamphetamine results in increased positive regulation of response to drug] which results in increased expression of IL1B mRNA, in Hippocampus (PMID 30793820)
- [Methamphetamine results in increased positive regulation of response to drug] which results in increased expression of IL6 mRNA, in Prefrontal Cortex (PMID 30793820)
- [Methamphetamine results in increased positive regulation of response to drug] which results in increased expression of IL6 mRNA, in Hippocampus (PMID 30793820)
- [Methamphetamine results in increased positive regulation of response to drug] which results in increased expression of TNF mRNA, in Prefrontal Cortex (PMID 30793820)
- [Methamphetamine results in increased positive regulation of response to drug] which results in increased expression of TNF mRNA, in Hippocampus (PMID 30793820)
- CCK protein modified form inhibits the reaction [Methamphetamine results in increased positive regulation of superoxide anion generation], in PC12 Cells (PMID 27565679)
- Methamphetamine results in increased positive regulation of superoxide anion generation, in PC12 Cells (PMID 27565679)
- luzindole inhibits the reaction [Melatonin inhibits the reaction [Methamphetamine results in decreased positive regulation of xenobiotic detoxification by transmembrane export across the plasma membrane]], in Brain, Microvessels, Endothelial Cells, Cells, Cultured (PMID 28223141)
- Melatonin inhibits the reaction [Methamphetamine results in decreased positive regulation of xenobiotic detoxification by transmembrane export across the plasma membrane], in Brain, Microvessels, Endothelial Cells, Cells, Cultured (PMID 28223141)
- Methamphetamine results in decreased positive regulation of xenobiotic detoxification by transmembrane export across the plasma membrane, in Brain, Microvessels, Endothelial Cells, Cells, Cultured (PMID 28223141)
- Verapamil inhibits the reaction [Melatonin inhibits the reaction [Methamphetamine results in decreased positive regulation of xenobiotic detoxification by transmembrane export across the plasma membrane]], in Brain, Microvessels, Endothelial Cells, Cells, Cultured (PMID 28223141)
- Methamphetamine results in decreased protein disulfide isomerase activity, in PC12 Cells (PMID 25090657)
- Methamphetamine affects protein import into nucleus, in Aorta, Myocytes, Smooth Muscle, Cells, Cultured (PMID 34214594)
- [Methamphetamine affects protein import into nucleus] which results in increased import of DDIT3 protein, in Aorta, Myocytes, Smooth Muscle, Cells, Cultured (PMID 34214594)
- [Methamphetamine affects protein import into nucleus] which results in increased import of FOXO3 protein, in Aorta, Myocytes, Smooth Muscle, Cells, Cultured (PMID 34214594)
- CDK5 protein affects the reaction [Methamphetamine results in increased protein ubiquitination], in Hippocampus (PMID 29705343)
- Methamphetamine results in increased protein ubiquitination, in Hippocampus (PMID 29705343)
- candesartan cilexetil inhibits the reaction [[Methamphetamine affects reactive oxygen species metabolic process] which results in increased abundance of Reactive Oxygen Species], in PC12 Cells, Intracellular Space (PMID 33421459)
- Methamphetamine affects reactive oxygen species metabolic process, in PC12 Cells, Intracellular Space (PMID 33421459)
- [Methamphetamine affects reactive oxygen species metabolic process] which results in increased abundance of Reactive Oxygen Species, in PC12 Cells, Intracellular Space (PMID 33421459)
- Methamphetamine results in increased regulation of cell cycle, in Liver, Fibroblasts, Cell Line (PMID 28341135)
- Methamphetamine affects regulation of thyroid hormone mediated signaling pathway, in Hippocampus (PMID 35301009)
- Methamphetamine affects regulation of vascular permeability, in Heart, Microvessels, Endothelial Cells, Cells, Cultured (PMID 35975811)
- BBC3 protein affects the reaction [Methamphetamine results in increased release of cytochrome c from mitochondria], in PC12 Cells (PMID 26524635)
- IGFBP5 mutant form inhibits the reaction [Methamphetamine results in increased release of cytochrome c from mitochondria], in PC12 Cells (PMID 25127757)
- Methamphetamine results in increased release of cytochrome c from mitochondria, in PC12 Cells (PMID 25127757, 26524635)
- Methamphetamine results in increased release of cytochrome c from mitochondria, in Embryo, Mammalian, Neurons, Cells, Cultured (PMID 26923100)
- candesartan cilexetil inhibits the reaction [Methamphetamine results in decreased response to environmental enrichment] (PMID 33421459)
- Methamphetamine results in decreased response to environmental enrichment (PMID 33421459)
- Haloperidol promotes the reaction [Methamphetamine results in increased serotonin secretion], in Corpus Striatum (PMID 20163290)
- Methamphetamine results in increased serotonin secretion, in Corpus Striatum (PMID 20163290)
- SCH 23390 promotes the reaction [Methamphetamine results in increased serotonin secretion], in Corpus Striatum (PMID 20163290)
- linalool inhibits the reaction [Methamphetamine results in decreased superoxide dismutase activity], in Hypothalamus (PMID 37729970)
- Metformin inhibits the reaction [Methamphetamine results in decreased superoxide dismutase activity], in Hippocampus (PMID 30742852)
- Methamphetamine results in decreased superoxide dismutase activity, in Hippocampus (PMID 30742852)
- Methamphetamine results in decreased superoxide dismutase activity, in Hypothalamus (PMID 37729970)
- linalool inhibits the reaction [Methamphetamine results in decreased superoxide-generating NADPH oxidase activity], in Hypothalamus (PMID 37729970)
- Methamphetamine results in decreased superoxide-generating NADPH oxidase activity, in Hypothalamus (PMID 37729970)
